Pathway figure: Schematic depicting model of mechanism of protection of cardiovascular tissues by EETs
Paper: Protective actions of epoxyeicosatrienoic acid: Dual targeting of cardiovascular PI3K and KATP channels. Sreedhar Bodiga, et al. J Mol Cell Cardiol. ;46(6):978-988. PMC2796716, F9
Candidate Homo sapiens genes, from OCR of the figure and alias matching: AKT3, AKT2, AKT1

Caption: Schematic depicting model of mechanism of protection of cardiovascular tissues by EETs. These endogenous fatty acids are products of the cytochrome P450 family 2 enzymes (CYP2). They activate at least 2 intracellular signaling systems, the PI3K/Akt pathway and KATP channels, based on our results (-) and as marked by solid arrows. In addition, they preserve mitochondrial membrane potential from depolarization by injurious oxidants (). Inhibition of either pathway, PI3K or KATP channels abolishes the protective effect of EETs. We speculate (as shown by dotted lines) that this may occur via complementary intermediates that are generated by PI3K and KATP channels (and probably other signaling systems that are activated by EETs) to act in concert. Therefore multiple parallel signaling pathways such as PI3K and KATP channels may converge, rather than act in series, to either reverse cellular injury or block cell death.
